Phosphatidylethanolamine biosynthesis in Stenotrophomonas maltophilia (strain R551-3)

Class: Phospholipid metabolism

Sub-pathway: phosphatidylethanolamine from CDP-diacylglycerol
Step 2 of 2: Phosphatidylserine decarboxylase proenzyme, gene psd (Smal_2859), UniProt B4SQW4, EC 4.1.1.65
  a 1,2-diacyl-sn-glycero-3-phospho-L-serine + H(+) = a 1,2-diacyl-sn-glycero-3-phosphoethanolamine + CO2 [RHEA:20828]
  Cofactors: pyruvate
  Location: Cell membrane; Peripheral membrane protein
  Function: Catalyzes the formation of phosphatidylethanolamine (PtdEtn) from phosphatidylserine (PtdSer).
  Evidence for the pathway: by sequence model
